SynGO synapse annotation of Calb1
GO-CAM causal activity model. Organism: Mus musculus.
Rationale: This paper utilizes the Calbindin knockout mouse and directly addresses it role in Ca2+ binding and buffering. Using Calcium Green-1 fluorescence it establishes that calbindin deficient Purkinje cell dendrites have an elevated Ca2+ in response to climbing fibre synaptic inputs. The somatic resting levels of Ca2+ remain unchanged in the wild type showing a selective role to synaptic Ca2+ buffering. 24/01/2018 Pim - Calbindin is a known Ca2+-binding protein that has 5 EF-hands.. Experimental description: Materials and Methods Calbindin genomic clones were isolated from a 129sv library (Stratagene) using mouse calbindin cDNA..............
Gene products: Calb1

Annotated activities:
1. calcium ion binding involved in regulation of postsynaptic cytosolic calcium ion concentration, enabled by Calb1 [genetically encoded fluorescent electrophysiology assay, knockout: PMID 9037080]
   occurs in: glutamatergic synapse (part of cerebellum) [PMID 9037080]